Illustration showing the mechanism by which NDRG1 mediates activation of the Wnt signaling pathway
NDRG1 overexpression promotes the progression of esophageal squamous cell carcinoma through modulating Wnt signaling pathway. Runna Ai, et al. Cancer Biol Ther. 2016;17(9):943-954. PMC5036407, F6

Illustration showing the mechanism by which NDRG1 mediates activation of the Wnt signaling pathway. Overexpression of NDRG1 results in decreased TLE2 expression and increased β-catenin levels, which may then switch to β-catenin/TCF complex assembly and initiation of Wnt signaling pathway activation, promoting EMT in esophageal tumor cells.

Text mining of the figure suggests these Homo sapiens genes: CTNNB1, NDRG1, APC, TLE2
Text mining of the figure suggests these Mus musculus genes: Ctnnb1, Ndrg1, Apc, Tle2
